Automatic matches of the figure's words to Homo sapiens gene names (unchecked): IRF3, CGAS, IFNAR1, IFNAR2, JAK1, TYK2, STAT1, STAT2, IRF7, IRF9

Caption: Type- I IFN signalling pathway IFNα/β binding activates the type-I IFN signalling pathway via receptor dimerization which subsequently recruits and phosphorylates JAK1 and TYK2, which in turn activate the STAT proteins including STAT1/2/3 and IRF transcription factors such as IRF3/7/9. The phosphorylated IRF/STAT complex enters the nucleus where it binds to response elements on DNA to upregulate gene transcription of pro-inflammatory mediators including TNF-α, IL-1β, IL-6, and interferon-regulated genes. cGAS-STING: cyclic GMP-AMP synthase-stimulator of interferon genes. IFN: Interferon. IRF: Interferon regulatory factor. ISRE: Interferon stimulated response element. JAK-STAT: Janus-associated kinase and signal transducer and activator of transcription
Paper: The contribution of type-I IFN-mediated neuroinflammation to Parkinson's disease progression. Shuyan Chen, et al. Brain Behav Immun Health. 2025 Jul;46(NA). PMC12152576, F2
Pathway figure: Contribution of type-I IFN-mediated neuroinflammation to Parkinson's disease progression
